Melatonin biosynthesis in Arabidopsis thaliana (Mouse-ear cress)

Class: Aromatic compound metabolism

Sub-pathway: melatonin from serotonin
Step 1 of 2: Acetylserotonin O-methyltransferase, gene ASMT (At4g35160), UniProt Q9T003, EC 2.1.1.4
  N-acetylserotonin + S-adenosyl-L-methionine = melatonin + S-adenosyl-L-homocysteine + H(+) [RHEA:15573] PMID:26484897
  Location: Cytoplasm
  Evidence for the pathway: curator inference
Step 1 of 2: Flavone 3'-O-methyltransferase 1, gene OMT1 (At5g54160), UniProt Q9FK25, EC 2.1.1.42, 2.1.1.4, 2.1.1.68, 2.1.1.-
  a 3'-hydroxyflavone + S-adenosyl-L-methionine = a 3'-methoxyflavone + S-adenosyl-L-homocysteine + H(+) [RHEA:55332] PMID:12777055
  N-acetylserotonin + S-adenosyl-L-methionine = melatonin + S-adenosyl-L-homocysteine + H(+) [RHEA:15573] PMID:25039887, PMID:25250906
  (E)-caffeate + S-adenosyl-L-methionine = (E)-ferulate + S-adenosyl-L-homocysteine + H(+) [RHEA:20225] PMID:12777055
  quercetin + S-adenosyl-L-methionine = isorhamnetin + S-adenosyl-L-homocysteine + H(+) [RHEA:60944] PMID:10700397
  serotonin + S-adenosyl-L-methionine = 5-methoxytryptamine + S-adenosyl-L-homocysteine + H(+) [RHEA:75271] PMID:25250906
  Regulation: Does not require magnesium. Completely inhibited by 5 mM of either NiSO4 or p-chloromercuribenzoate (pCMB). Acetylserotonin O-methyltransferase activity is inhibited by caffeate (PubMed:25039887).
  Location: Cytoplasm. Nucleus
  Function: Methylates OH residues of flavonoid compounds. Converts quercetin into isorhamnetin. Dihydroquercetin is not a substrate. Catalyzes the methylation of monolignols, the lignin precursors. Does not contribute to the phenylpropanoid pattern of the pollen tryphine, but is probably confined to isorhamnetin glycoside biosynthesis (PubMed:10700397, PubMed:12777055, PubMed:20652169, PubMed:22258746). Involved in melatonin biosynthesis (PubMed:25039887, PubMed:25250906, PubMed:32354877). Functions as an acetylserotonin O-methyltransferase that catalyzes the transfer of a methyl group onto N-acetylserotonin (NAS), producing melatonin (N-acetyl-5-methoxytryptamine) (PubMed:25039887, PubMed:25250906). Can also methylate serotonin into 5-methoxytryptamine (5-MT) with low catalytic activity (PubMed:25250906). Implicated in melatonin-dependent circadian dynamics of stomatal aperture to minimize night water loss and promote drought tolerance (PubMed:32064655). Prevents the accumulation of oil and anthocyanin content in mature seeds, as well as mucilage production in the seed coat, in a melatonin-dependent manner (PubMed:32354877).
  Evidence for the pathway: curator inference
